RHEA:59576: beta-Ala-His dipeptidase

Enzyme classification: EC 3.4.13.20, beta-Ala-His dipeptidase; EC 3.4.13.5, Xaa-methyl-His dipeptidase
Equation: anserine + H2O = N(pros)-methyl-L-histidine + beta-alanine
Participants:
- anserine [anserine zwitterion]: CHEBI:58445; formula C10H16N4O3, charge 0; SMILES Cn1cncc1C[C@H](NC(=O)CC[NH3+])C(=O)[O-]
- H2O [water]: CHEBI:15377; formula H2O, charge 0; SMILES O
- N(pros)-methyl-L-histidine [Nπ-methyl-L-histidine zwitterion]: CHEBI:143076; formula C7H11N3O2, charge 0; SMILES Cn1cncc1C[C@H]([NH3+])C(=O)[O-]
- beta-alanine [β-alanine zwitterion]: CHEBI:57966; formula C3H7NO2, charge 0; SMILES [NH3+]CCC(=O)[O-]
Reaction SMILES (left to right): CN1C=NC=C1C[C@H](NC(=O)CC[NH3+])C(=O)[O-].[H]O[H]>>CN1C=NC=C1C[C@H]([NH3+])C(=O)[O-].[NH3+]CCC(=O)[O-]
Status: approved, chemically balanced.
Cross-references: MetaCyc X-METHYL-HIS-DIPEPTIDASE-RXN; KEGG R03288

Enzymes curated in Swiss-Prot (1 proteins, 1 organisms):
- Homo sapiens (Human): CNDP1, Beta-Ala-His dipeptidase (Q96KN2; physiological direction left-to-right; curator inference; PMID:1903095)

Literature: PMID:1903095, PMID:24566305, PMID:318374, PMID:7116644, PMID:12473676, PMID:17261377
